Regulon: T-box(Tyr) regulon
Species: Bacillus licheniformis DSM 13
Database: RegPrecise 3
Biological process: Amino acid metabolism
Effector: Tyr-tRNA
Regulator family: RF00230
Regulog: T-box(Tyr) - Bacillales
Regulator type: RNA regulatory element
Size: 2 genes in 2 operons
Method: comparative genomics reconstruction; positions are relative to the first gene's start codon

Regulated operons:
- tyrZ. Element: ACCATAAGCAACGAC... at -262 (score 139.4). Genes: tyrZ (BLi00666): Tyrosyl-tRNA synthetase (EC 6.1.1.1).
- tyrS. Element: TCAAAAGGTGAAGAC... at -286 (score 125.3). Genes: tyrS (BLi03118): Tyrosyl-tRNA synthetase (EC 6.1.1.1).
